Target: ZFYVE19
Organism: Homo sapiens
Identifier: Q96K21
Protein name: Abscission/NoCut checkpoint regulator

Regulation collected from pathway and interaction resources:
ATM (Serine-protein kinase ATM) acts on ZFYVE19 [SPIKE; PMID 17525332]
AURKB (Aurora kinase B) acts on ZFYVE19 [PhosphoSite; PMID 24814515]
Phosphorylation at Ser22 by AURKB [PhosphoSite]
Binding partners, no direction known: HTT [IntAct, Lit-BM-17; PMID 17500595, 23275563, 32814053]

Intercellular roles and location: intracellular